# COMM domain-containing protein 1 (gene COMMD1, UniProt Q8N668, HMDBP08239, locus 2p15); also called Protein Murr1

Organism: Homo sapiens
Location: Nucleus; Cytoplasm
General function: Involved in identical protein binding
Specific function: Inhibits TNF-induced NFKB1 activation. May function to facilitate biliary copper excretion within hepatocytes
Domains: HCaRG (PF07258)

## Associated metabolites
Copper

## References
PMID 15489334, PMID 19413330, PMID 12968035, PMID 12547404, PMID 15205742, PMID 11809725, PMID 15799966, PMID 16573520